MNXR177738: RXN0-6524.c

Reaction: RNase II poly-A substrate mRNA = RNase II substrate with no poly-A tail + AMP
Not balanced or not checked.
Compounds:
- RNase II poly-A substrate mRNA (MNXM21622; metacycM:RNASE-II-POLY-A-SUBSTRATE-MRNA)
- RNase II substrate with no poly-A tail (MNXM21623; metacycM:RNASE-II-SUBSTRATE-WITH-NO-POLY-A-TAIL)
- AMP (MNXM728294; chebi:456215), C10H12N5O7P, charge -2, SMILES NC1=NC=NC2=C1N=CN2[C@@H]1O[C@H](COP(=O)([O-])[O-])[C@@H](O)[C@H]1O
EC numbers: 3.1.13.1 (exoribonuclease II)

The same reaction in each source database:
- ModelSEED rxn26421 (RXN0-6524.c): RNASE-II-POLY-A-SUBSTRATE-MRNA = AMP + RNASE-II-SUBSTRATE-WITH-NO-POLY-A-TAIL
